Pathway figure: Regulated necrosis: disease relevance and therapeutic opportunities
Paper: Regulated necrosis: disease relevance and therapeutic opportunities. Marcus Conrad, et al. Nat Rev Drug Discov. 2016 May;15(5):348-366. PMC6531857, F4
Possible Homo sapiens genes, matched automatically to the figure's text: GLS, CBS, TXNRD1, CTH, GSS, GSR, LOX, GPX4
Possible Mus musculus genes, matched automatically to the figure's text: Gls, Cbs, Txnrd1, Cth, Gss, Gsr, 1S, Lox, Gpx4

Caption: The heterodimeric cystine–glutamate antiporter system Xc− exchanges one molecule of extracellular cystine (or cystathionine) for one molecule of intracellular glutamate57. Once taken up by cells, cystine is reduced by reduced glutathione (GSH) or thioredoxin reductase 1 (TXNRD1) to cysteine, which is subsequently used for protein and GSH synthesis. Cysteine might also be provided by the transsulfuration pathway. GSH is synthesized from cysteine, glutamate and glycine in two consecutive steps by γ-glutamylcysteine synthetase (γ-GCS) and glutathione synthase (GSS) at the expense of two molecules of ATP. Glutathione peroxidase 4 (GPX4) is one of the central upstream regulators of ferroptosis: it prevents lipoxygenase (LOX) overactivation and lipid peroxidation. GPX4 preferentially reduces phospholipid hydroperoxide (PL-OOH) to its corresponding alcohol phospholipid hydroxide (PL-OH), using two molecules of GSH. Oxidized glutathione (GSSG) is then recycled back by glutathione reductase (GSR) using electrons from NADPH/H+. Concerted action of this pathway is essential to control the formation of oxidized phospholipids. A series of ferroptosis inducers have been developed and characterized that interfere at the different upstream events, either inhibiting cystine uptake (for example, erastin, glutamate, sulfasalazine, (S)-4-carboxyphenylglycine (S-4-CPG) and sorafenib), GSH biosynthesis (L-buthionine sulfoximine (BSO)) or GPX4 activity ((1S, 3R)-RSL3 (REF. ) or altretamine). Ferrostatins, liproxstatin, α-tocopherol and the iron chelator deferoxamine inhibit lipid peroxidation and signalling events downstream of GPX4 function. CBS, cystathionine β-synthase; GLS, glutaminase; CTH, cystathionase.
